# CEBPB (CCAAT enhancer binding protein beta)

Organism: Homo sapiens
Source: CollecTRI
Content: signed transcription factor to target gene interactions collected from curated and text-mined resources

Activated targets (125):
- FOXA1 (forkhead box A1): ExTRI, NTNU curated; PMID 21167261
- SPI1 (Spi-1 proto-oncogene): ExTRI, NTNU curated; PMID 16352814
- ALDH1A1 (aldehyde dehydrogenase 1 family member A1): ExTRI, GEREDB; PMID 10995752, 18992716
- MC5R (melanocortin 5 receptor): GEREDB; PMID 20352127
- CEBPE (CCAAT enhancer binding protein epsilon): GEREDB; PMID 11929766
- HSD11B1 (hydroxysteroid 11-beta dehydrogenase 1): ExTRI, SIGNOR, TFactS; PMID 10906322, 18617597, 19088256, 19806478, 22662254, 23241228, 24243637
- DDIT3 (DNA damage inducible transcript 3): ExTRI, NTNU curated, TRRUST; PMID 10085237, 16757577, 8051100, 8662954
- PDK4 (pyruvate dehydrogenase kinase 4): ExTRI, NTNU curated; PMID 21586575
- CXCL8 (C-X-C motif chemokine ligand 8): CytReg, DoRothEA-A, ExTRI, GEREDB, HTRI, TRRUST; PMID 10462040, 10775602, 11120852, 11390611, 11991987, 12707271, 12748173, 14645117, 15085176, 15688424, 16803583, 16809637 and 27 more
- RETN (resistin): ExTRI, TFactS; PMID 19126543, 20506172
- SOX6 (SRY-box transcription factor 6): ExTRI, GEREDB, NTNU curated; PMID 17433257
- PRSS50 (serine protease 50): ExTRI, GEREDB, TRRUST; PMID 18462069
- HSD17B10 (hydroxysteroid 17-beta dehydrogenase 10): GEREDB; PMID 20638476
- SOCS3 (suppressor of cytokine signaling 3): ExTRI, GEREDB; PMID 14576184, 18195020, 19423709, 21292824
- XBP1 (X-box binding protein 1): ExTRI, TRRUST; PMID 19490910, 19717648
- IL13 (interleukin 13): CytReg, TRRUST; PMID 22981205
- TRPV1 (transient receptor potential cation channel subfamily V member 1): ExTRI, NTNU curated; PMID 23018770
- LEP (leptin): ExTRI, GEREDB, NTNU curated; PMID 11259597, 12524424, 19056928, 19633359
- SPP1 (secreted phosphoprotein 1): ExTRI, GEREDB; PMID 9885903
- SLC10A1 (solute carrier family 10 member 1): TFactS, TRRUST; PMID 11031103, 14701722
- CDKN1A (cyclin dependent kinase inhibitor 1A): ExTRI, TRRUST; PMID 10982390, 15041706, 15466360
- CRP (C-reactive protein): DoRothEA-A, ExTRI, HTRI, NTNU curated, TRRUST; PMID 10880233, 11035101, 11160296, 12393563, 12667216, 14522018, 16116232, 17335903, 17513780, 18684932, 22750226, 23361365 and 1 more
- BCL2A1 (BCL2 related protein A1): ExTRI, GEREDB; PMID 12665576, 18512730, 19489038
- SOD1 (superoxide dismutase 1): ExTRI, GEREDB; PMID 9426001
- CSRP1 (cysteine and glycine rich protein 1): DoRothEA-A, SIGNOR, TRRUST; PMID 14522018
- SCD (stearoyl-CoA desaturase): GEREDB; PMID 17387171, 20352127
- RCAN1 (regulator of calcineurin 1): ExTRI, GEREDB, NTNU curated; PMID 20371871
- SLC19A1 (solute carrier family 19 member 1): DoRothEA-A, ExTRI, GEREDB, HTRI, SIGNOR, TRRUST; PMID 15652157
- IRF4 (interferon regulatory factor 4): TRRUST; PMID 19717648
- KDM4B (lysine demethylase 4B): ExTRI, NTNU curated; PMID 22722334
- IL1B (interleukin 1 beta): CytReg, ExTRI, TRRUST; PMID 10383163, 10464291, 10801783, 10838190, 10841183, 10956548, 11035101, 11278846, 11801594, 12072435, 12355443, 12468538 and 17 more
- IGF1 (insulin like growth factor 1): ExTRI, GEREDB, TFactS; PMID 10614631, 11825899, 15059951, 15060147, 15299028, 17615245, 19056928, 7708053
- ADH1B (alcohol dehydrogenase 1B (class I), beta polypeptide): ExTRI, TFactS; PMID 1620113
- PCK2 (phosphoenolpyruvate carboxykinase 2, mitochondrial): SIGNOR, TRRUST; PMID 8093246
- GADD45A (growth arrest and DNA damage inducible alpha): ExTRI, GEREDB; PMID 11012671, 16418324
- PPARGC1A (PPARG coactivator 1 alpha): ExTRI, NTNU curated; PMID 18467525, 19491401, 23564453, 24353183
- ADAMTS5 (ADAM metallopeptidase with thrombospondin type 1 motif 5): ExTRI, NTNU curated; PMID 21917825
- LBP (lipopolysaccharide binding protein): ExTRI, NTNU curated; PMID 9442384
- BGLAP (bone gamma-carboxyglutamate protein): ExTRI, NTNU curated; PMID 11668178, 15713650, 16720721, 16772287, 18843047
- CD36 (CD36 molecule (CD36 blood group)): GEREDB; PMID 18263877
- KLF5 (KLF transcription factor 5): ExTRI, SIGNOR; PMID 16054042
- KRT6B (keratin 6B): ExTRI, NTNU curated; PMID 10887174
- CEBPG (CCAAT enhancer binding protein gamma): ExTRI, NTNU curated; PMID 15110775
- TNFRSF1A (TNF receptor superfamily member 1A): ExTRI, HTRI, NTNU curated; PMID 19523687
- PPARG (peroxisome proliferator activated receptor gamma): ExTRI, NTNU curated, SIGNOR; PMID 10862621, 12524424, 15110775, 15158467, 16054042, 16431920, 17242167, 18694725, 20829347, 22473998, 22610404, 23934183 and 2 more
- COPS5 (COP9 signalosome subunit 5): ExTRI, NTNU curated, Pavlidis2021; PMID 21689417
- ADM (adrenomedullin): DoRothEA-A, ExTRI, GEREDB, SIGNOR, TRRUST; PMID 12630823, 9480831
- IL12B (interleukin 12B): CytReg, ExTRI, NTNU curated; PMID 11279072, 11509602, 24012417
- PRDM1 (PR/SET domain 1): TRRUST; PMID 19717648
- PTGS2 (prostaglandin-endoperoxide synthase 2): DoRothEA-A, ExTRI, HTRI, NTNU curated, TFactS, TRRUST; PMID 10631313, 10652293, 10724331, 10841183, 10956548, 11095928, 11259631, 11278846, 11522796, 11668179, 12086405, 12914528 and 21 more
- SLC5A8 (solute carrier family 5 member 8): ExTRI, GEREDB, SIGNOR, TRRUST; PMID 20082847
- IGF2 (insulin like growth factor 2): ExTRI, GEREDB, TFactS; PMID 11165040, 20228168, 21777668, 7659086
- ABCB1 (ATP binding cassette subfamily B member 1): ExTRI, SIGNOR, TFactS, TRRUST; PMID 15044620, 7961962, 9040943, 9712708
- XDH (xanthine dehydrogenase): ExTRI, GEREDB; PMID 16452486
- CSF1R (colony stimulating factor 1 receptor): ExTRI, GEREDB; PMID 11866474
- S100A9 (S100 calcium binding protein A9): DoRothEA-A, HTRI, SIGNOR, TRRUST; PMID 9706399
- FURIN (furin, paired basic amino acid cleaving enzyme): TRRUST; PMID 8132667
- SREBF1 (sterol regulatory element binding transcription factor 1): SIGNOR; PMID 22355693
- CCNE1 (cyclin E1): ExTRI, GEREDB; PMID 11162569, 16120603, 19407981, 22722334
- HAMP (hepcidin antimicrobial peptide): ExTRI, GEREDB; PMID 19652026
- MMP10 (matrix metallopeptidase 10): GEREDB; PMID 19723873
- LDLR (low density lipoprotein receptor): ExTRI, HTRI, NTNU curated; PMID 12235180, 12947119, 16563127, 19804198
- CCL2 (C-C motif chemokine ligand 2): CytReg, ExTRI, GEREDB, NTNU curated; PMID 10748205, 12145301, 15710476, 16784777, 17180354, 17390372, 18649942, 19026986, 20019816, 20730378
- TLR9 (toll like receptor 9): ExTRI, GEREDB; PMID 15294971, 24067965
- HSD11B2 (hydroxysteroid 11-beta dehydrogenase 2): GEREDB; PMID 18032797
- PRLR (prolactin receptor): ExTRI, GEREDB, NTNU curated; PMID 16651265, 21670145
- TRIB3 (tribbles pseudokinase 3): ExTRI, NTNU curated; PMID 16949670, 19164449, 21203563
- SLC6A2 (solute carrier family 6 member 2): ExTRI, NTNU curated; PMID 21883217
- MFGE8 (milk fat globule EGF and factor V/VIII domain containing): ExTRI, GEREDB; PMID 18392683
- CSF3R (colony stimulating factor 3 receptor): GEREDB, TRRUST; PMID 10453008, 20659895
- DSC2 (desmocollin 2): GEREDB; PMID 15030314
- CCL20 (C-C motif chemokine ligand 20): CytReg, ExTRI; PMID 22911498
- SFTPD (surfactant protein D): DoRothEA-A, ExTRI, SIGNOR, TRRUST; PMID 11596110, 11912209
- C3 (complement C3): ExTRI, GEREDB, NTNU curated, SIGNOR; PMID 10594926, 18247123, 21308746, 22171262, 25617152
- CCL5 (C-C motif chemokine ligand 5): CytReg, GEREDB; PMID 11413310, 11937564, 12388374, 16239564
- BTG2 (BTG anti-proliferation factor 2): ExTRI, NTNU curated; PMID 21292824
- OXTR (oxytocin receptor): ExTRI, TRRUST; PMID 16569740, 21734268, 7816817
- CSF3 (colony stimulating factor 3): CytReg, ExTRI; PMID 12355443, 21455770, 26114754, 7513199
- CEBPA (CCAAT enhancer binding protein alpha): ExTRI, NTNU curated, TFactS; PMID 10603305, 10854425, 15110775, 15158467, 15509789, 16431920, 17301242, 17646392, 18622014, 19581927, 19663997, 20179325 and 3 more
- ADH1A (alcohol dehydrogenase 1A (class I), alpha polypeptide): TFactS; PMID 1620113
- ADH1C (alcohol dehydrogenase 1C (class I), gamma polypeptide): ExTRI, TFactS; PMID 1620113
- UBR2 (ubiquitin protein ligase E3 component n-recognin 2): ExTRI, NTNU curated; PMID 23568773
- HDC (histidine decarboxylase): ExTRI, GEREDB; PMID 19103154
- FGFBP1 (fibroblast growth factor binding protein 1): GEREDB; PMID 12670924
- CDH3 (cadherin 3): ExTRI, GEREDB; PMID 20385540, 23405208
- IL36A (interleukin 36 alpha): CytReg; PMID 26066982
- FOS (Fos proto-oncogene, AP-1 transcription factor subunit): ExTRI, NTNU curated; PMID 10531366, 12773552, 15860545, 18180320, 21292824
- GDF15 (growth differentiation factor 15): ExTRI, SIGNOR, TRRUST; PMID 20110283, 24086573
- IL4 (interleukin 4): CytReg, ExTRI, TRRUST; PMID 11009091, 12516545, 15048722, 15922518, 16585579, 19915002, 23913966, 7594540, 8709636, 9442389
- IL10 (interleukin 10): CytReg, ExTRI, GEREDB, SIGNOR, TRRUST; PMID 12493739, 12847250, 16413748, 17525287, 24715531
- MMP3 (matrix metallopeptidase 3): ExTRI, GEREDB; PMID 19723873, 21917825
- CPS1 (carbamoyl-phosphate synthase 1): NTNU curated; PMID 9774647
- TAS1R3 (taste 1 receptor member 3): ExTRI, GEREDB, NTNU curated; PMID 17928076
- BCL2L1 (BCL2 like 1): DoRothEA-A, GEREDB, HTRI, TRRUST; PMID 19043455
- GOT1 (glutamic-oxaloacetic transaminase 1): SIGNOR; PMID 8454627
- INSR (insulin receptor): ExTRI, TRRUST; PMID 12665574, 18310298, 8288055
- SAA2 (serum amyloid A2): ExTRI, TRRUST; PMID 15812237, 8244997, 9570146
- FGFR2 (fibroblast growth factor receptor 2): GEREDB; PMID 18462018
- CDC25C (cell division cycle 25C): ExTRI, NTNU curated; PMID 22722334
- TNFSF11 (TNF superfamily member 11): CytReg, ExTRI, HTRI; PMID 20225273, 25811130
- TNF (tumor necrosis factor): CytReg, ExTRI, TRRUST; PMID 10629048, 10748079, 10754326, 10775602, 10838190, 10887174, 12184911, 14514692, 14976147, 15850785, 16850160, 19109189 and 13 more
- MCM3 (minichromosome maintenance complex component 3): ExTRI, NTNU curated; PMID 22722334
- CDC45 (cell division cycle 45): ExTRI, NTNU curated; PMID 22722334
- NR4A1 (nuclear receptor subfamily 4 group A member 1): ExTRI, NTNU curated; PMID 18996961
- SLC9A1 (solute carrier family 9 member A1): GOA; PMID 8572170
- CXCR4 (C-X-C motif chemokine receptor 4): ExTRI, NTNU curated; PMID 23966000
- ST6GAL1 (ST6 beta-galactoside alpha-2,6-sialyltransferase 1): TFactS; PMID 1737800
- GINS1 (GINS complex subunit 1): ExTRI, NTNU curated; PMID 22722334
- SAA1 (serum amyloid A1): ExTRI, TFactS, TRRUST; PMID 12410800, 19755416, 8196668
- STAR (steroidogenic acute regulatory protein): DoRothEA-A, ExTRI, HTRI, NTNU curated, SIGNOR, TRRUST; PMID 10319323, 10364248, 10473624, 11111087, 15059951, 18583320, 19150388
- PTK2 (protein tyrosine kinase 2): GOA; PMID 25472717
- PSG6 (pregnancy specific beta-1-glycoprotein 6): ExTRI, NTNU curated; PMID 7646815
- TGFB1 (transforming growth factor beta 1): ExTRI, GEREDB; PMID 16735029, 16908841, 16959612, 19014341, 21098707, 21122806, 9199295, 9726249
- PLD1 (phospholipase D1): ExTRI, GEREDB; PMID 19950202
- CEBPB (CCAAT enhancer binding protein beta): ExTRI, NTNU curated; PMID 10542314, 21982742
- CD14 (CD14 molecule): ExTRI, NTNU curated; PMID 22293124, 9885903
- TNFAIP6 (TNF alpha induced protein 6): DoRothEA-A, ExTRI, HTRI, SIGNOR, TRRUST; PMID 7876106, 7935377
- CCNB2 (cyclin B2): ExTRI, NTNU curated; PMID 20501671
- HP (haptoglobin): ExTRI, TFactS, TRRUST; PMID 10445852, 11027530, 11316061, 11331273, 14661730, 16172914, 20155810, 21917825
- CXCL12 (C-X-C motif chemokine ligand 12): CytReg, ExTRI, GEREDB, NTNU curated; PMID 17656649, 19962993, 23098564, 25453873
- MMP13 (matrix metallopeptidase 13): ExTRI, HTRI, NTNU curated; PMID 19248099, 22095691, 9115242
- CCN1 (cellular communication network factor 1): ExTRI, NTNU curated; PMID 21292824
- FASLG (Fas ligand): DoRothEA-A, HTRI, TRRUST; PMID 12496392
- EBF1 (EBF transcription factor 1): ExTRI, TFactS; PMID 17060461
- UCP1 (uncoupling protein 1): GEREDB, TFactS; PMID 15762841, 19491401

Repressed targets (23):
- ASNS (asparagine synthetase (glutamine-hydrolyzing)): DoRothEA-A, ExTRI, HTRI, NTNU curated, TRRUST; PMID 15385533, 18840095
- ATF6 (activating transcription factor 6): GEREDB; PMID 19955657
- CCL3 (C-C motif chemokine ligand 3): CytReg, ExTRI, GEREDB; PMID 19109189, 20702408, 24038085, 9885903
- CCL4 (C-C motif chemokine ligand 4): CytReg; PMID 19109189, 20702408, 24038085
- CCL8 (C-C motif chemokine ligand 8): CytReg, ExTRI; PMID 19801677
- CDKN2A (cyclin dependent kinase inhibitor 2A): GEREDB; PMID 18636078
- CYP19A1 (cytochrome P450 family 19 subfamily A member 1): DoRothEA-A, ExTRI, GEREDB, HTRI, TRRUST; PMID 11994385, 12520731, 18182446, 19221050, 7626451, 7635140, 8603036, 9303532
- CYP1A1 (cytochrome P450 family 1 subfamily A member 1): ExTRI, GEREDB; PMID 12941938
- EGR2 (early growth response 2): ExTRI, NTNU curated; PMID 18396140
- GFER (growth factor, augmenter of liver regeneration): DoRothEA-A, HTRI, SIGNOR, TRRUST; PMID 20382118, 20690902
- GSK3B (glycogen synthase kinase 3 beta): ExTRI, GEREDB, NTNU curated; PMID 19398579
- HSPA7 (heat shock protein family A (Hsp70) member 7 (pseudogene)): ExTRI, GEREDB; PMID 11162511, 11866474
- IL6 (interleukin 6): CytReg, ExTRI, NTNU curated, TRRUST; PMID 10435001, 10748205, 10816606, 10903137, 11004486, 11035101, 11114305, 11120852, 11160296, 11250916, 11594800, 11866474 and 58 more
- KLF4 (KLF transcription factor 4): ExTRI, NTNU curated; PMID 18396140
- MYC (MYC proto-oncogene, bHLH transcription factor): ExTRI, GEREDB; PMID 16585579, 20581311, 21098707
- NFKBIA (NFKB inhibitor alpha): GEREDB; PMID 19733238
- RUNX2 (RUNX family transcription factor 2): ExTRI, NTNU curated; PMID 17579210, 21302301, 21612856
- SERPINB6 (serpin family B member 6): GEREDB; PMID 8636096
- SIRT1 (sirtuin 1): ExTRI, NTNU curated; PMID 23564453
- SLC2A2 (solute carrier family 2 member 2): ExTRI, GEREDB; PMID 9806888
- SMAD2 (SMAD family member 2): GEREDB; PMID 16120603
- TFF1 (trefoil factor 1): ExTRI, GEREDB; PMID 15777639
- TP53 (tumor protein p53): ExTRI, NTNU curated; PMID 19075931, 19135161, 23564453, 24333671

Targets with no sign in the literature, counted as activated by default (303):
- GDNF: ExTRI; PMID 14576184
- CEBPD: ExTRI; PMID 18247123, 20506344
- VLDLR: ExTRI; PMID 10064725
- IL1A: ExTRI; PMID 23563247
- ATF4: ExTRI; PMID 22556424
- LRPAP1: ExTRI; PMID 15722556
- ADIPOQ: ExTRI; PMID 15850785, 15919796
- SLC35A2: ExTRI; PMID 9614204
- PML (PML nuclear body scaffold): ExTRI; PMID 14592978
- PTGER4: ExTRI, NTNU curated; PMID 16061473
- HSPA4: ExTRI; PMID 9880553
- SH2D1A: ExTRI; PMID 10880233
- MEFV: GEREDB; PMID 14514692
- HGF: ExTRI; PMID 9212164, 9315634
- F8: TRRUST; PMID 10959692
- PLA2G2A: ExTRI; PMID 19850938
- CSRP2: ExTRI; PMID 9553112
- HLA-E: ExTRI; PMID 12184911
- NEFL: ExTRI; PMID 1315909, 2516804, 3128545
- ACHE: ExTRI; PMID 1309887
- CSF2: ExTRI; PMID 21455770, 7513199
- NR3C1 (nuclear receptor subfamily 3 group C member 1): GEREDB; PMID 15870285
- DPP3 (dipeptidyl peptidase 3): ExTRI; PMID 24472318
- CD44: ExTRI; PMID 1427600, 16431920, 20357818
- NGFR: ExTRI; PMID 9603207
- LYPD3: ExTRI, GEREDB; PMID 17278103
- PLAC8: ExTRI; PMID 21982742, 23155406
- MAFB: ExTRI; PMID 19440205
- SLC5A5 (solute carrier family 5 member 5): ExTRI; PMID 15785238, 18682709
- S100A8: ExTRI; PMID 10510303, 22728165
- DUSP1: ExTRI, HTRI, NTNU curated; PMID 18682532, 18761321
- ABCC3: ExTRI; PMID 17196161
- MAD1L1: ExTRI, TRRUST; PMID 18203738, 21345218
- MAP4K4: ExTRI; PMID 16461467
- STAT6: ExTRI; PMID 23913966
- COL1A2: ExTRI; PMID 16331681
- MAP1LC3B: ExTRI; PMID 22905241
- CAT: ExTRI; PMID 16223488
- CALCA: ExTRI; PMID 18650268, 19261615, 22905241
- KRAS: ExTRI; PMID 10318842, 11500490, 16107878, 18444174
- OXT: ExTRI; PMID 11250916
- HSP90AA1 (heat shock protein 90 alpha family class A member 1): ExTRI; PMID 10440232, 9880553
- GSTA2: ExTRI; PMID 12509401, 12663507, 19255944
- FSHB: ExTRI; PMID 10364248
- HBB: ExTRI, TRRUST; PMID 15833715
- ACTA2: ExTRI; PMID 15383601
- SLC22A5: ExTRI; PMID 14555790
- TLR8: ExTRI; PMID 20829351
- NPM1: ExTRI; PMID 21343335
- ELN: ExTRI; PMID 12890646, 15814588
- ICAM1: ExTRI; PMID 16899075, 9831247, 9916895
- DEFB4B: GEREDB; PMID 11781391, 15985221
- LRP6: ExTRI; PMID 15722556
- CYP2B6: ExTRI; PMID 11994385, 8751713
- TFF3: TRRUST; PMID 12297725
- CAST: ExTRI; PMID 9990015
- HCRT: ExTRI; PMID 16786175
- HSPA9: ExTRI; PMID 21737519
- SMARCB1: ExTRI; PMID 9468224
- HSD3B2: ExTRI; PMID 23831357
- IL15 (interleukin 15): ExTRI; PMID 19801677
- ADRA1D: ExTRI; PMID 10051504, 10796884, 10871045, 11058951, 11481261, 16431954
- PRKACA: ExTRI; PMID 15299028
- MAPK8: ExTRI; PMID 22139077, 9743233
- WNT10B (Wnt family member 10B): ExTRI; PMID 21760632
- PLAAT1: ExTRI; PMID 11116053
- PRKCA: ExTRI; PMID 12355443
- APCS: GEREDB; PMID 10880233
- BPI: ExTRI; PMID 16684888
- FMO3: ExTRI, HTRI; PMID 18555208
- PTGS1: ExTRI; PMID 24352469
- ERCC6: ExTRI; PMID 21737519
- NRG1: ExTRI; PMID 14730697
- STMN1 (stathmin 1): ExTRI; PMID 21584730
- RB1: ExTRI; PMID 16687924
- RGS4: ExTRI; PMID 20630860
- PDX1: ExTRI; PMID 20424162
- KAT2B: ExTRI; PMID 17301242, 23456364
- SFRP4: GEREDB; PMID 12974383
- PSMA5: ExTRI; PMID 18955501, 19782405
- SOD2: ExTRI; PMID 16850160, 24248464, 9372929
- MAP3K14: ExTRI; PMID 16461467
- FABP4: ExTRI; PMID 17646392
- RORA: ExTRI; PMID 19324970
- ABCC8: ExTRI; PMID 9325272
- DLX3: ExTRI; PMID 14670999
- IKBKB: ExTRI; PMID 19221050
- TAT (tyrosine aminotransferase): ExTRI; PMID 17251582
- DSC3 (desmocollin 3): ExTRI; PMID 15030314
- COL1A1: ExTRI; PMID 10796884
- LPIN1: ExTRI; PMID 19434369
- RELA (RELA proto-oncogene, NF-kB subunit): GEREDB; PMID 16850160
- HPGDS: ExTRI; PMID 12509401, 15155840, 15870285
- IGFBP1: ExTRI, NTNU curated; PMID 24248464
- A2M: ExTRI; PMID 11481261, 12223092, 14661739, 16431954
- ZFP36: ExTRI; PMID 21292824
- EGF: ExTRI; PMID 20690902
- ALB (albumin): ExTRI, TRRUST; PMID 10542249, 1487491, 16608438, 1840554, 19932685, 20529675, 8040336, 8703043
- GHRHR: ExTRI; PMID 15299028, 22074460
- AVP: ExTRI; PMID 11414683, 15123720, 8466483
- ATP1B1: ExTRI; PMID 23534996
- APRT: ExTRI; PMID 24635384
- AKR1A1: ExTRI; PMID 7748348
- DLST: ExTRI; PMID 16107878, 16687924
- PRG2: ExTRI; PMID 10438731
- CD200R1: ExTRI; PMID 22776069
- PTTG1IP: ExTRI; PMID 15190888
- MAPK1: ExTRI; PMID 10445852
- MMP11: ExTRI; PMID 10601280
- CD46: ExTRI; PMID 19026986
- ANXA5: ExTRI; PMID 9854034
- SERPINA3: GEREDB; PMID 10594926
- CFTR: ExTRI; PMID 23560079
- DYM: ExTRI; PMID 16269651
- MAT1A: ExTRI; PMID 18346930
- KNG1: ExTRI; PMID 18387357
- CYP27B1: ExTRI, GEREDB; PMID 19261615, 20560977
- SFTPB: ExTRI; PMID 23590297
- S1PR1: ExTRI; PMID 23955082
- SP1: ExTRI; PMID 10373535
- IL3 (interleukin 3): ExTRI, TRRUST; PMID 10453008, 12574125
- AP3B1: ExTRI; PMID 9468224
- GSTP1: ExTRI; PMID 11481261, 16431954, 8537397
- LCN2 (lipocalin 2): ExTRI; PMID 17447895, 20220144, 21612443, 22851691
- MCAT (malonyl-CoA-acyl carrier protein transacylase): ExTRI; PMID 24341438
- FAS: ExTRI, NTNU curated; PMID 11473033, 7543095
- TAS2R16: ExTRI; PMID 17928076
- LY96 (lymphocyte antigen 96): ExTRI; PMID 19632992
- NOS2 (nitric oxide synthase 2): ExTRI; PMID 10198420, 10229861, 10844594, 11834703, 12379662, 12958187, 14565925, 19323834, 23085209, 25156364, 7692452, 9590244 and 2 more
- EBP: ExTRI; PMID 10542314, 11711437, 15299028, 18396140, 18622014, 18694725, 18761321, 19164449, 19324970, 19663997, 19782405, 21268070 and 2 more
- CELF1 (CUGBP Elav-like family member 1): ExTRI; PMID 18025168
- GNRH2: ExTRI; PMID 18599546
- PCK1: ExTRI, NTNU curated; PMID 10026211, 10224054, 10681569, 10854692, 11453665, 12070172, 12560325, 15793235, 20797423, 20930553, 22955269, 8093246 and 2 more
- ARG1: ExTRI, GEREDB; PMID 15922518, 19805133, 23913966, 8612622, 9013624
- XIAP: ExTRI; PMID 17332680
- HSF1: ExTRI, TRRUST; PMID 11801594
- PTK2B: ExTRI, GEREDB; PMID 18198130
- FGFR1 (fibroblast growth factor receptor 1): ExTRI; PMID 12184911, 21562223, 8183933
- BANP: ExTRI; PMID 20529561
- STEAP4: ExTRI; PMID 23262293
- DDIT4 (DNA damage inducible transcript 4): ExTRI, GEREDB, NTNU curated; PMID 19439225
- TOP1: ExTRI, TRRUST; PMID 8524227
- POMC: ExTRI; PMID 14576184
- PDGFRA: GEREDB; PMID 9915775
- IRF9: ExTRI, GEREDB; PMID 11004486
- CD200: ExTRI, NTNU curated; PMID 15955564, 19386363
- CDKN1C: ExTRI, NTNU curated; PMID 19229324
- NFYA: ExTRI; PMID 21150337, 9019155
- UHRF1: ExTRI; PMID 21382456
- CES4A: ExTRI, NTNU curated; PMID 17433257
- SST: ExTRI; PMID 7799950
- GJA1 (gap junction protein alpha 1): ExTRI; PMID 20690902
- CISH: ExTRI; PMID 18182446, 24341438
- ALDH2: ExTRI; PMID 10995752
- TRAF3IP2: ExTRI; PMID 12759449
- AXIN1: ExTRI; PMID 12184911
- DDR2: ExTRI; PMID 20564243
- APOB (apolipoprotein B): ExTRI; PMID 11244563
- LAMC1: ExTRI; PMID 21471197
- CTSC: ExTRI; PMID 11269666
- ATF5: ExTRI; PMID 24216764
- IL5: ExTRI, NTNU curated, TRRUST; PMID 10453008, 11745390, 16922677
- ORM1: ExTRI, NTNU curated; PMID 15661831, 16095699, 1717823, 7517869, 8340393, 8441418, 8754826, 9428795, 9553145, 9726249
- CYP3A4: ExTRI, HTRI; PMID 15778453
- TRIM35: ExTRI; PMID 20529561
- RARA: ExTRI; PMID 14592978
- MBP: ExTRI; PMID 10438731
- IFNG: ExTRI; PMID 10995751, 11009091, 11312260, 15878863, 16331681, 17556653, 19521987, 8634139
- DSPP: ExTRI, GEREDB; PMID 15308669
- CBX5: ExTRI; PMID 21122806
- CXCL9: ExTRI; PMID 22586042
- CST8: ExTRI; PMID 12479114
- IL18BP (interleukin 18 binding protein): ExTRI; PMID 22004899
- ACTG2: ExTRI; PMID 15383601
- TNFRSF11A: ExTRI; PMID 1309887
- SNCA: GEREDB; PMID 15680548
- KRT15 (keratin 15): ExTRI; PMID 15060141
- SMARCA2: ExTRI, GEREDB; PMID 18082132
- MAFA: ExTRI; PMID 21059644
- TFAP2A (transcription factor AP-2 alpha): ExTRI; PMID 10588870
- PRL: ExTRI, TRRUST; PMID 10455153, 10649437, 15479564, 16227626, 24248464
- TGFA: ExTRI; PMID 8752656
- CREBBP: ExTRI; PMID 10818089, 12857754, 15388792, 15722556, 17067998, 17599912, 8654374
- TIMM17A: ExTRI; PMID 15601869, 18195047, 8491193, 8657104, 8982077
- PCYT2: ExTRI; PMID 22905241
- ATF3: ExTRI, NTNU curated; PMID 16989641
- PLAC1: ExTRI, GEREDB, TRRUST; PMID 19652226
- SPRR1A: ExTRI; PMID 15510217
- PSMC6: ExTRI; PMID 11267658
- ACACA: ExTRI; PMID 20637321, 22738246
- CPT1A: ExTRI; PMID 20627112, 21586575
- FTO: ExTRI; PMID 24345215
- BCL2: ExTRI, GEREDB; PMID 12970736, 17043638, 19717648
- SOD3: ExTRI; PMID 15479564
- RPS6KA1: ExTRI; PMID 11825899
- TKT: ExTRI; PMID 8030221
- DIO2: ExTRI; PMID 22689263
- HIPK2: ExTRI; PMID 23782693
- CCR5: ExTRI; PMID 11466389
- GPS1: ExTRI; PMID 8537397
- ITGAX: ExTRI; PMID 9360988
- SRY: ExTRI; PMID 24344131
- NF1: ExTRI; PMID 11145742
- CSH1 (chorionic somatomammotropin hormone 1): ExTRI, TRRUST; PMID 10855690, 7818522
- EGFR: ExTRI; PMID 22496619
- NCAM1: ExTRI; PMID 12534968
- PTHLH: ExTRI; PMID 17390372
- IRF6: ExTRI; PMID 18836445
- IFNA1: ExTRI; PMID 15878863
- RBPJ: ExTRI; PMID 10677215
- SLC2A4: ExTRI; PMID 16461467
- DAPK1: ExTRI, GEREDB, TRRUST; PMID 18250155, 19521987, 24217921
- MSR1: ExTRI; PMID 9743233
- IKBKE: ExTRI; PMID 12736252
- PTPN13: ExTRI, GEREDB, TRRUST; PMID 11696979
- SIN3A: ExTRI; PMID 23456364
- PRKAA1: ExTRI; PMID 20797423
- P2RX3: ExTRI; PMID 21678417
- HSD17B7: ExTRI; PMID 17583490
- IL2: ExTRI; PMID 11385624
- HSPA5: ExTRI; PMID 22905241, 23251594
- TINAG: ExTRI; PMID 19297554
- STAT3: ExTRI, NTNU curated; PMID 23097472, 23361365
- IL1RN: GEREDB; PMID 11342635
- CHAT: ExTRI; PMID 12393272
- GCH1 (GTP cyclohydrolase 1): ExTRI; PMID 17394555, 24220333
- CSN2: ExTRI, NTNU curated; PMID 11158330, 11726661, 14976147
- F7: ExTRI; PMID 17675296
- SAMHD1: ExTRI; PMID 11312260, 17982082
- ALK: ExTRI; PMID 21343335
- U2AF1 (U2 small nuclear RNA auxiliary factor 1): ExTRI; PMID 7646815
- SOCS1: ExTRI; PMID 21292824
- G6PC1: ExTRI; PMID 15388792
- CSH2: DoRothEA-A, HTRI, TRRUST; PMID 10855690
- CDK9 (cyclin dependent kinase 9): ExTRI; PMID 17251582
- CCND1 (cyclin D1): ExTRI, GEREDB, NTNU curated; PMID 11162569, 12810706, 22242598
- RIC8B: ExTRI; PMID 21606199, 24585571
- ID2: ExTRI; PMID 15809228
- OTC: ExTRI; PMID 8288597
- MSTN: ExTRI; PMID 21597337
- CETP: ExTRI; PMID 10487481
- SPMAP2: ExTRI; PMID 21455770, 7513199
- CA6 (carbonic anhydrase 6): ExTRI; PMID 9858573
- AFP: ExTRI, GEREDB; PMID 1377818, 7518671, 7549116
- MAPK14: ExTRI; PMID 19064995
- PTGES: ExTRI; PMID 23893854
- RBP4: ExTRI; PMID 8972179
- BDNF: ExTRI; PMID 22087873
- TGFBR2: ExTRI; PMID 24284203
- ITGA5: ExTRI; PMID 17596295
- GAP43: ExTRI; PMID 21769916
- AKT1: ExTRI; PMID 19164449
- EDNRB: GEREDB; PMID 11457849
- CHKA: ExTRI; PMID 24440820
- BTK: ExTRI; PMID 15048722
- GH1: ExTRI; PMID 10531366, 11414683, 12213825, 15860545, 17110376, 17129742, 18180320, 20228168, 21292824
- CYP2A6: ExTRI; PMID 15671201
- IL17A: ExTRI; PMID 20220144
- TNFAIP3: ExTRI; PMID 24023826
- INS: ExTRI; PMID 10649437, 19164449, 21063109, 9353292
- STAT5B: ExTRI; PMID 21542777
- HSD17B8: ExTRI, GEREDB, HTRI; PMID 17583490, 18852215, 20638476
- GAST: ExTRI; PMID 12244038
- MAP2K1: ExTRI; PMID 15225760
- NR1H3 (nuclear receptor subfamily 1 group H member 3): ExTRI; PMID 12054659
- ABCC2: ExTRI, NTNU curated; PMID 10573531
- KRT10: ExTRI; PMID 10588870
- PI3: ExTRI; PMID 18056453
- MIR145 (microRNA 145): ExTRI; PMID 22495929
- LNPEP: ExTRI; PMID 11517297, 11798181
- PLG: ExTRI; PMID 15613028
- CCND3: ExTRI; PMID 14730697
- ALOX5AP: HTRI; PMID 12571239
- SMN2: GEREDB; PMID 15361068
- IL24: CytReg, TRRUST; PMID 10942517
- PSMD10: ExTRI; PMID 23172628
- NEUROD6: ExTRI, GEREDB; PMID 17075921
- CR2: ExTRI, TRRUST; PMID 19487031
- GNAI2 (G protein subunit alpha i2): ExTRI; PMID 24580717
- GADD45G: TRRUST; PMID 11012671
- YWHAE: ExTRI; PMID 17303761
- CCL1: HTRI; PMID 16864713
- BAD (BCL2 associated agonist of cell death): ExTRI; PMID 16850160
- UGT1A1: ExTRI; PMID 20028978, 9614204
- AMELX: ExTRI; PMID 17704518
- CD1D: ExTRI; PMID 15100293, 19592659
- TUBB3: ExTRI; PMID 19553662
- CIITA: ExTRI; PMID 17982082
- RGN: ExTRI; PMID 18442420
- PRKAR2B: ExTRI, GEREDB; PMID 12086590
- RHD: ExTRI; PMID 10674395, 15004428
- TERF1: ExTRI; PMID 15231736
- CAMP: GEREDB; PMID 20560977
- CYP2E1: ExTRI; PMID 7710685
- RICTOR (RPTOR independent companion of MTOR complex 2): ExTRI; PMID 20637321
- MTOR: ExTRI; PMID 19439225
- TAC1 (tachykinin precursor 1): ExTRI; PMID 16771829
- IGFBP5: ExTRI; PMID 20583135
- ELANE: ExTRI; PMID 8756629
- MMP1: ExTRI, TRRUST; PMID 19723873
- DGAT2: ExTRI; PMID 17504763
- GPD1: ExTRI; PMID 21584730
- GNLY: ExTRI, GEREDB, TRRUST; PMID 12460196, 15606802
